Relations of Homo sapiens SPATA31A3 in Comparative Toxicogenomics Database, through Pathway Commons

SPATA31A3 is affected by Aflatoxin B2 alpha [PMID 30157460]; benzo[a]pyrene [PMID 27901495, 30157460]; benzo[e]pyrene [PMID 30157460]; methapyrilene [PMID 30157460].